Type: synthetic organic

Targets:
Janus kinase 2 [JAK2] (inhibitor, inhibition; pIC50 7.0; human)
neurotrophic receptor tyrosine kinase 1 [NTRK1] (inhibitor, inhibition; pIC50 9.0; human)
neurotrophic receptor tyrosine kinase 2 [NTRK2] (inhibitor, inhibition; pIC50 9.0; human)
neurotrophic receptor tyrosine kinase 3 [NTRK3] (inhibitor, inhibition; pIC50 9.0; human)

Ligand: emzeltrectinib